Receptor: KCNH8
Organism: Homo sapiens
Protein name: Voltage-gated delayed rectifier potassium channel KCNH8

Ligands in cell-cell communication lists:
CE(18:1(11Z)): listed by MetaLinksDB; metabolite inhibition